1-piperideine-2-carboxylate/1-pyrroline-2-carboxylate reductase (NADPH)
EC 1.5.1.21
Class: Oxidoreductases > Acting on the CH-NH group of donors > With NAD+ or NADP+ as acceptor
Systematic name: L-pipecolate/L-proline:NADP+ 2-oxidoreductase
Also called: Pyr2C reductase; 1,2-didehydropipecolate reductase; P2C reductase; 1,2-didehydropipecolic reductase; DELTA1-piperideine-2-carboxylate/1-pyrroline-2-carboxylate reductase (ambiguous); L-pipecolate:NADP+ 2-oxidoreductase; DELTA1-piperideine-2-carboxylate reductase; Delta1-piperideine-2-carboxylate reductase

[Reaction]
- (1) L-pipecolate + NADP+ = 1-piperideine-2-carboxylate + NADPH + H+
- (2) L-proline + NADP+ = 1-pyrroline-2-carboxylate + NADPH + H+

[Reactions in KEGG]
- L-Pipecolate + NADP+ <=> Delta1-Piperideine-2-carboxylate + NADPH + H+ (R02203)
- L-Proline + NADP+ <=> 1-Pyrroline-2-carboxylate + NADPH + H+ (R01249)

[Substrates]
- L-pipecolate; NADP+; L-proline

[Products]
- 1-piperideine-2-carboxylate; NADPH; H+; 1-pyrroline-2-carboxylate

[Pathways]
- Lysine degradation (map00310)
- Tropane, piperidine and pyridine alkaloid biosynthesis (map00960)
- Metabolic pathways (map01100)

[Comment]
- The enzyme is involved in the catabolism of D-lysine and D-proline in bacteria that belong to the Pseudomonas genus. In contrast to EC 1.5.1.1, 1-piperideine-2-carboxylate/1-pyrroline-2-carboxylate reductase [NAD(P)H], which shows similar activity with NADPH and NADH, this enzyme is specific for NADPH.

[Orthologs]
- delta1-piperideine-2-carboxylate reductase (dpkA, lhpD, K13609)

[History]
- EC 1.5.1.21 created 1984 (EC 1.5.1.14 created 1976, incorporated 1989), modified 2015

[References]
- Payton CW and Chang YF. delta1-piperideine-2-carboxylate reductase of Pseudomonas putida. J Bacteriol 149:864-71 (1982) PMID:6801013
- Muramatsu H et al. The putative malate/lactate dehydrogenase from Pseudomonas putida is an NADPH-dependent delta1-piperideine-2-carboxylate/delta1-pyrroline-2-carboxylate reductase involved in the catabolism of D-lysine and D-proline. J Biol Chem 280:5329-35 (2005) PMID:15561717
- Watanabe S et al. Identification and characterization of trans-3-hydroxy-l-proline dehydratase and Delta(1)-pyrroline-2-carboxylate reductase involved in trans-3-hydroxy-l-proline metabolism of bacteria. FEBS Open Bio 4:240-50 (2014) PMID:24649405
